Inosine catabolic process (Mouse)
Organism: Mus musculus
Type: Gene Ontology causal activity model
Gene products: Pnp, Uox, Urad, Urah, Xdh

Steps, upstream to downstream:
1. purine-nucleoside phosphorylase activity, enabled by Pnp [direct assay, mutant phenotype: PMID 11783524, PMID 8064675]
   occurs in: cytosol
   part of: inosine catabolic process (primary output allantoin) [PMID 11783524, PMID 8064675]
   provides input for step 5 (Xdh hypoxanthine dehydrogenase activity) [direct assay, mutant phenotype, sequence orthology: PMID 11783524, PMID 1619276, PMID 30936145, PMID 8064675]; step 2 (Xdh hypoxanthine oxidase activity) [direct assay, mutant phenotype: PMID 11783524, PMID 8064675]
2. hypoxanthine oxidase activity, enabled by Xdh [mutant phenotype, sequence orthology: GO_REF:0000008, PMID 30936145]
   occurs in: cytosol [PMID 31659168]
   part of: inosine catabolic process (primary output allantoin) [PMID 1619276, PMID 30936145]
   provides input for step 4 (Xdh xanthine oxidase activity) [direct assay, mutant phenotype, sequence orthology: GO_REF:0000008, PMID 12502743, PMID 1590774, PMID 29895374, PMID 30936145, PMID 8226898]; step 3 (Xdh xanthine oxidase activity) [mutant phenotype, sequence orthology: GO_REF:0000008, PMID 30936145]
3. xanthine oxidase activity, enabled by Xdh [sequence orthology: GO_REF:0000008]
   occurs in: peroxisome [PMID 3443108]
   part of: inosine catabolic process (primary output allantoin) [PMID 1619276]
   provides input for step 7 (Uox urate oxidase activity) [direct assay, sequence orthology: GO_REF:0000008, PMID 16462750]
4. xanthine oxidase activity, enabled by Xdh [direct assay, mutant phenotype: PMID 12502743, PMID 1590774, PMID 29895374, PMID 30936145, PMID 8226898]
   occurs in: cytosol [PMID 31659168]
   part of: inosine catabolic process (primary output allantoin) [PMID 12502743, PMID 1590774, PMID 29895374, PMID 30936145, PMID 8226898]
   provides input for step 7 (Uox urate oxidase activity) [direct assay, mutant phenotype: PMID 12502743, PMID 1590774, PMID 16462750, PMID 29895374, PMID 30936145, PMID 8226898]
5. hypoxanthine dehydrogenase activity, enabled by Xdh [mutant phenotype, sequence orthology: GO_REF:0000008, PMID 30936145]
   occurs in: cytosol [PMID 31659168]
   part of: inosine catabolic process (primary output allantoin) [PMID 1619276, PMID 30936145]
   provides input for step 6 (Xdh xanthine dehydrogenase activity) [direct assay, mutant phenotype, sequence orthology: GO_REF:0000008, PMID 12502743, PMID 1590774, PMID 29895374, PMID 30936145, PMID 8226898]
6. xanthine dehydrogenase activity, enabled by Xdh [direct assay, mutant phenotype: PMID 12502743, PMID 1590774, PMID 29895374, PMID 8226898]
   occurs in: cytosol [PMID 31659168]
   part of: inosine catabolic process (primary output allantoin) [PMID 12502743, PMID 1590774, PMID 29895374, PMID 8226898]
   provides input for step 7 (Uox urate oxidase activity) [direct assay, mutant phenotype: PMID 12502743, PMID 1590774, PMID 16462750, PMID 29895374, PMID 8226898]
7. urate oxidase activity, enabled by Uox [direct assay: PMID 16462750]
   occurs in: peroxisome [PMID 16462750]
   part of: inosine catabolic process (primary output allantoin) [PMID 16462750]
   provides input for step 8 (Urah hydroxyisourate hydrolase activity) [direct assay: PMID 16462750]
8. hydroxyisourate hydrolase activity, enabled by Urah [direct assay: PMID 16462750]
   occurs in: peroxisome [PMID 16462750]
   part of: inosine catabolic process (primary output allantoin) [PMID 16462750]
   provides input for step 9 (Urad 2-oxo-4-hydroxy-4-carboxy-5-ureidoimidazoline decarboxylase activity) [direct assay: PMID 16462750]
9. 2-oxo-4-hydroxy-4-carboxy-5-ureidoimidazoline decarboxylase activity, enabled by Urad [direct assay: PMID 16462750]
   occurs in: peroxisome [PMID 16462750]
   output: allantoin [PMID 16462750]
   part of: inosine catabolic process (primary output allantoin) [PMID 16462750]